EC 2.7.7.83: UDP-N-acetylgalactosamine diphosphorylase

Reaction catalysed:
- N-acetyl-alpha-D-galactosamine 1-phosphate + UTP + H(+) = UDP-N-acetyl-alpha-D-galactosamine + diphosphate
Comments:
- The enzyme from plants and animals also has activity toward N-acetyl-alpha-D-glucosamine 1-phosphate (cf. EC 2.7.7.23).
Class: Transferases (EC 2.-.-.-) > Transferring phosphorus-containing groups (EC 2.7.-.-) > Nucleotidyltransferases (EC 2.7.7.-)
Rhea reactions: N-acetyl-alpha-D-galactosamine 1-phosphate + UTP + H(+) = UDP-N-acetyl-alpha-D-galactosamine + diphosphate (RHEA:34363)
Cofactors recorded on its proteins: Mn(2+) (3), Mg(2+) (2), Co(2+) (1)
Pathways recorded on its proteins:
- Nucleotide-sugar biosynthesis; UDP-N-acetyl-alpha-D-glucosamine biosynthesis; UDP-N-acetyl-alpha-D-glucosamine from N-acetyl-alpha-D-glucosamine 1-phosphate (5)
- Nucleotide-sugar biosynthesis; UDP-N-acetyl-alpha-D-glucosamine biosynthesis; N-acetyl-alpha-D-glucosamine 1-phosphate from alpha-D-glucosamine 6-phosphate (route II) (1)

Swiss-Prot proteins (5 in 4 organisms):
- Arabidopsis thaliana (Mouse-ear cress): GLCNAC1PUT1 (Q940S3), GLCNAC1PUT2 (O64765)
- Homo sapiens (Human): UAP1 (Q16222)
- Mus musculus (Mouse): Uap1 (Q91YN5)
- Sulfurisphaera tokodaii (strain DSM 16993 / JCM 10545 / NBRC 100140 / 7) (Sulfolobus tokodaii): STK_04520 (Q975F9)
